Reaction: 2 diphosphate (MNXM11) + a geranylgeranylated protein that ends with a XXCC sequence (MNXM743892) = 2 (2E,6E,10E)-geranylgeranyl diphosphate (MNXM728266) + a protein that ends with an XXCC sequence (MNXM744076)
Mass and charge balanced.
Compounds:
- diphosphate (MNXM11; chebi:33019), HO7P2, charge -3, SMILES [H]OP(=O)([O-])OP(=O)([O-])[O-]
- a geranylgeranylated protein that ends with a XXCC sequence (MNXM743892; metacycM:Geranylgeranylated-XXCC-proteins), C52H80N5O6S2*4, charge -1, SMILES [*]N[C@@H]([*])C(=O)N[C@@H]([*])C(=O)N[C@@H]([*])C(=O)N[C@@H](CSC/C=C(\C)CC/C=C(\C)CC/C=C(\C)CCC=C(C)C)C(=O)N[C@@H](CSC/C=C(\C)CC/C=C(\C)CC/C=C(\C)CCC=C(C)C)C(=O)[O-]
- (2E,6E,10E)-geranylgeranyl diphosphate (MNXM728266; chebi:58756), C20H33O7P2, charge -3, SMILES CC(C)=CCC/C(C)=C/CC/C(C)=C/CC/C(C)=C/COP(=O)([O-])OP(=O)([O-])[O-]
- a protein that ends with an XXCC sequence (MNXM744076; metacycM:XXCC-proteins), C12H16N5O6S2*4, charge -1, SMILES [*]N[C@@H]([*])C(=O)N[C@@H]([*])C(=O)N[C@@H]([*])C(=O)N[C@@H](CS)C(=O)N[C@@H](CS)C(=O)[O-]

The same reaction in each source database:
- MetaCyc: 2 geranylgeranyl diphosphate + a protein that ends with an XXCC sequence => a geranylgeranylated protein that ends with a XXCC sequence + 2 diphosphate

Names: protein geranylgeranyltransferase type II
EC numbers: 2.5.1.60 (protein geranylgeranyltransferase type II)
Source identifiers: MetaCyc RXN-19995
MetaNetX MNXR164538
